Pathway figure: Longitudinal evaluation of dehydroepiandrosterone (DHEA), its sulfated form and estradiol with cancer-related cognitive impairment in early-stage breast cancer patients receiving chemotherapy
Paper: Longitudinal evaluation of dehydroepiandrosterone (DHEA), its sulfated form and estradiol with cancer-related cognitive impairment in early-stage breast cancer patients receiving chemotherapy. Yi Long Toh, et al. Sci Rep. 2022;12:16552. PMC9529889, F1

Caption: Schematic diagram showing the steroidogenesis pathway involving DHEA(S) and estradiol.
